nootkatone
Homo sapiens, Comparative Toxicogenomics Database, MeSH C050302

Interactions in context:
- nootkatone inhibits the reaction [Metribolone results in increased activity of AR protein] (PMID 18324785)
